Type: complex
Organism: Homo sapiens

Targets:
1. [this complex] up-regulates Protein_methylation (phenotype) (indirect). PMID 34948388

Regulator: TRMT11-TRM112 methyltransferase complex
Identifier: SIGNOR-C657
Members: TRMT11, TRMT112